EC 3.6.1.45, UDP-sugar diphosphatase (SABIO-RK enzyme)
Other names: UDP-sugar sugarphosphohydrolase; nucleosidediphosphate-sugar pyrophosphatase; nucleosidediphosphate-sugar diphosphatase; UDP-sugar hydrolase; UDP-sugar pyrophosphatase
Class: Hydrolases > Acting on acid anhydrides > In phosphorous-containing anhydrides

Reactions measured:
- H2O + ADPribose <-> AMP + D-Ribose 5-phosphate
- H2O + UDPglucose <-> UMP + D-Glucose 1-phosphate
- H2O + UDP-sugar <-> UMP + Sugar 1-phosphate